REST: pathway-derived functional interactions
Reactome functional interaction network. Organism: Homo sapiens.

REST acts on [expression control] ACTL6B, ADCYAP1, AGT, ANG, BARHL1, BIN1, BRCA1, BRINP1, BSX, CDH23, CELF3, CELF4, CELF6, CHGA, CHRNB1, CHRNB2, CREB3L1, CRH, DAXX, DISP3, DLL3, DNMT3A, DRD2, DYRK1B, E2F4, ECD, EDN1, EID2, EID2B, ELAVL2, ETV4, FBL, FBLL1, FGF1, FOXF1, G6PC1, GNAO1, GRIN1, GRM1, GRM2, GSX1, H1-3, HAMP, HAND2, HLF, HPCA, HPN, IGSF1, IKZF3, INSM2, ITPR1, KCNB1, LHFPL5, LHX3, LIN28A, MAGEA9, MAP3K10, MAPK11, MAPK8IP1, MC1R, MEIS2, MMP24, MSC, NEUROD4, NOP53, NPAS4, NRXN1, PAF1, PAX5, PDE2A, PENK, POU4F2, PRMT1, PRMT8, PTPRC, PTPRN, QKI, RAMP2, RAP1GAP, RIPPLY2, SCRT1, SCRT2, SERPINF2, SHOX2, SKAP1, SKOR1, SLC8A2, SMPD3, SRRM4, STAT5A, STK4, SUPT5H, SYT4, TBX21, TBX5, TESC, THAP7, TNR, UCN, VSX1, VWC2L, ZNF23, ZNF546, ZNF823.
REST inhibits (-) and is acted on by [activation, inhibition] ATF1, ATF2, CREB1, EGR1, EP300.
REST is acted on by [activation, expression control, inhibition] ASCL1, TCF12.
REST is acted on by [expression control] NANOG.
REST is functionally linked, without direction, to [same complex, same reaction] HDAC1, HDAC2, KDM1A, RCOR1.
REST is functionally linked, without direction, to [same reaction] ARID4A, ARID4B, BRMS1, CHD3, CHD4, HMG20B, MBD3, MTA1, MTA2, MTA3, PHF21A, RBBP4, RBBP7, SAP18, SAP30, SAP30L, SUDS3.